Ortholog: hairy and enhancer of split 1
KEGG ortholog K06054
Symbol: HES1

[Pathways]
* Fanconi anemia pathway (map03460)
* Notch signaling pathway (map04330)
* Maturity onset diabetes of the young (map04950)
* Human papillomavirus infection (map05165)
* Epstein-Barr virus infection (map05169)
* Pathways in cancer (map05200)
* Breast cancer (map05224)

[Functional classification]
* KEGG Orthology (KO) > Brite Hierarchies > Protein families: genetic information processing > Transcription factors
* KEGG Orthology (KO) > Brite Hierarchies > Protein families: genetic information processing > DNA repair and recombination proteins
* Transcription factors > Eukaryotic type > Basic helix-loop-helix (bHLH) > Hairy, Hairy/E(SPL)
* DNA repair and recombination proteins > Eukaryotic type > DSBR (double strand breaks repair) > FA (Fanconi anemia) pathway > FA core complex binding factors

[Genes in model organisms]
* Homo sapiens (human): HES1
* Mus musculus (house mouse): Hes1
* Rattus norvegicus (rat): Hes1
* Danio rerio (zebrafish): hes4, hes1

[References]
* Feder JN et al. Genomic cloning and chromosomal localization of HRY, the human homolog to the Drosophila segmentation gene, hairy. Genomics 20:56-61 (1994) PMID:8020957
* Tremblay CS et al. HES1 is a novel interactor of the Fanconi anemia core complex. Blood 112:2062-70 (2008) doi:10.1182/blood-2008-04-152710
